Salvage Pathway in Homo sapiens
Subsystem of iAT_PLT_636, a genome-scale metabolic model of Homo sapiens. It holds 3 reactions and 2 genes.

reaction | equation | compartment | EC | gene rule | PMID
ADPT: Adenine phosphoribosyltransferase | Adenine + 5-Phospho-alpha-D-ribose 1-diphosphate -> AMP + Diphosphate | cytosol | 2.4.2.8, 2.4.2.7 | APRT | -
GUAPRT: Guanine phosphoribosyltransferase | Guanine + 5-Phospho-alpha-D-ribose 1-diphosphate -> GMP + Diphosphate | cytosol | 2.4.2.8, 2.4.2.7, 2.4.2.22 | HPRT1 | -
HXPRT: Hypoxanthine phosphoribosyltransferase (Hypoxanthine) | Hypoxanthine + 5-Phospho-alpha-D-ribose 1-diphosphate -> IMP + Diphosphate | cytosol | 2.4.2.8 | HPRT1 | -

Genes: APRT, HPRT1